MNXR198581: reaction in the MetaNetX namespace

Reaction: S-adenosyl-L-homocysteine (MNXM1102167) + N-methylwelwitindolinone B isothiocyanate (MNXM1364030) + H(+) (MNXM1) = S-adenosyl-L-methionine (MNXM1363767) + Welwitindolinone B isothiocyanate (MNXM1364028)
Mass and charge balanced.
EC numbers: 2.1.1.M44

The same reaction in each source database:
- MetaCyc RXN-19291: S-adenosyl-L-methionine + welwitindolinone B isothiocyanate => S-adenosyl-L-homocysteine + N-methylwelwitindolinone B isothiocyanate + H+
